Engineered biosynthesis of plant polyketides by type III polyketide synthases in microorganisms
Engineered biosynthesis of plant polyketides by type III polyketide synthases in microorganisms. Chang Liu, et al. Front Bioeng Biotechnol. 2022;10:1017190. PMC9614166, F1

Reconstructed biosynthetic pathway for most explored type III PKS-derived polyketides (e.g., pinocembrin, pinosylvin, naringenin, and resveratrol) in microbial hosts. Dotted arrows refer to multiple steps. Genes and enzymes in green circle are heterologous genes from plants or bacterium. G6P, glucose-6-phosphate; PEP, phosphoenolpyruvate; E4P, erythrose-4-phosphate; DAHP, 3-deoxy-D-arabino-2-heptulosonic acid 7-phosphate; L-Phe, L-phenylalanine; L-Tyr, L-tyrosine; PAL, phenylalanine ammonia lyase; TAL, tyrosine ammonia lyase; C4H, cinnamic acid hydroxylase; CPR, P450 reductase; 4CL, 4-coumaroyl-coA ligase; CHS, chalcone synthase; CHI, chalcone isomerase; STS, stilbene synthase.
